Schematic overview of muscarinic acetylcholine receptor signalling pathway
Defects in muscarinic receptor-coupled signal transduction in isolated parotid gland cells after in vivo irradiation: evidence for a non-DNA target of radiation. R P Coppes, et al. Br J Cancer. 2005 Feb 14;92(3):539-546. PMC2362077, Figure 1

Candidate Homo sapiens genes, from OCR of the figure and alias matching: PRKCA, NMS, PLCB1, PLCD3, PMCH, PLCG2, PLCD1, PLCG1, PLCB2, PLCD4, PLCB4, PLCB3, PLCZ1, PLCE1
